betanidin degradation

Organisms with evidence: Beta vulgaris vulgaris
Source: MetaCyc

Reactions in order:
1. betanidin + hydrogen peroxide => betanidin quinone + 2 H2O (EC 1.11.1.7; RXN-8635)
   enzyme: betanidin peroxidase, gene not recorded

Identifier: PWY-5461
Pathway class: Alkaloid Degradation
Expected taxonomic range: Caryophyllales
References: PMID 16212790, 16669781, 11513711, 17435, 12620337

Summary:
General Background

The violet to red betacyanins (e.g. betacyanin biosynthesis) are a subclass of the betalains (see betalamic acid biosynthesis) and occur almost exclusively in the order of Caryophyllales [PMID 12620337, 16212790, 16669781]. While the biosyntheses of betacyanins and the closely related betaxanthins (e.g. betaxanthin biosynthesis (via dopaxanthin)) are well studied, almost nothing is known about the degradative metabolization of those compounds.

About This Pathway

Soboleva and coworkers [PMID 17435] first described the enzymatically caused discoloration and breakdown of betacyanins in Beta vulgaris (garden beet) under uptake of oxygen. Since then some progress has been made to identify and characterize the enzyme with special focus on its substrate specificity [Shih81, Elliott83].

The assumption that a peroxidase may be involved in the catabolic oxidation of betacyanins has been corroborated by studying the reaction in Camellia sinensis. The peroxidase was found to oxidize both betanidin and its glucosidic derivative betanin. For the betanin oxidation the peroxidase catalyzed a reaction that yielded a intermediate cyclo-DOPA 5-O-β-D-glucoside dimer, and several oxidized cyclo-DOPA 5-O-β-D-glucoside polymers and betalamic acid [Elliott83, Martinez97a].

The peroxidative oxidation of the aglycon betanidin led to the formation of betanidin quinone. The enzymatic reaction involved was to produce the betanidin radical intermediate which subsequently, by further nonenzymatic dismutation, generated betanidin quinone and betanidin. However, the further catabolism of betanidin quinone or its association with interconnecting pathways remains to be studied in more detail. The peroxidase has been classified as a class III peroxidase located in the vacuole. The much lower efficiency of the peroxidase towards betacyanin glucosides and the known vacuolar localization of β-glucosidases were discussed as interactions of both enzymes indicating a metabolic role of this peroxidase(s) in the metabolization of betacyanins [PMID 11513711].
